urea formaldehyde foam
Homo sapiens, Comparative Toxicogenomics Database, MeSH C028278

Effects on cell and tissue processes:
- urea formaldehyde foam results in increased eosinophil differentiation, in Eosinophils (PMID 2437172)
- urea formaldehyde foam results in increased humoral immune response mediated by circulating immunoglobulin, in Blood (PMID 16708128)
- urea formaldehyde foam results in increased immunoglobulin production involved in immunoglobulin-mediated immune response, in Blood (PMID 16708128)
- urea formaldehyde foam results in increased natural killer cell activation involved in immune response, in Killer Cells, Natural (PMID 2437172)
- urea formaldehyde foam results in increased T cell differentiation, in T-Lymphocyte Subsets (PMID 2437172)
